Enzyme: prkC
Species: Bacillus subtilis
Database: iPTMnet
Note: the organism is that of the substrates

Substrates (phosphorylation sites) (1):
- prkC (protein serine/threonine kinase): S214 (UniProt); T162 (UniProt); T163 (UniProt); T165 (UniProt); T167 (UniProt); T290 (UniProt); T313 (UniProt); T320 (UniProt); PMID 12842463
